Data on one enzyme class from the literature (BRENDA) (part 1 of 4)

Reaction and mechanism:
- 4-aminobutanal + NAD+ + H2O = 4-aminobutanoate + NADH + H+ (A-stereospecific with respect to NAD+); Pseudomonas sp. [Arnold 1976]

Natural substrates and products:
- 3-aminobutanal + NAD+ + H2O -> 3-aminobutanoate + NADH + 2 H+ (best substrate); Arabidopsis thaliana [Zarei 2016]
- 3-aminopropanal + NAD+ + H2O -> 3-aminopropanoate + NADH + H+; Pisum sativum, Malus domestica, Solanum lycopersicum, Zea mays [Froemmel 2015, Zarei 2015, Kopecny 2013]
- 3-aminopropanal + NAD+ + H2O -> 3-aminopropanoate + NADH + H+ (best substrate); Arabidopsis thaliana [Zarei 2016]
- 3-aminopropionaldehyde + NAD+ + H2O -> 3-aminopropanoate + NADH + 2 H+; Lycium ruthenicum [Liu 2018]
- 4-aminobutanal + NAD+ + H2O -> 4-aminobutanoate + NADH + 2 H+; Pisum sativum, Escherichia coli, Malus domestica, Solanum lycopersicum, Zea mays, Arabidopsis thaliana [Froemmel 2015, Jorge 2016, Zarei 2015, Kopecny 2013, Zarei 2016]
- 4-aminobutanal + NAD+ + H2O -> 4-aminobutanoate + NADH + H+; Escherichia coli [Jakoby 1962]
- 4-aminobutanal + NAD+ + H2O -> 4-aminobutanoate + NADH + H+ (degradation of agmatine); Klebsiella aerogenes [Friedrich 1979]
- 4-aminobutanal + NAD+ + H2O -> 4-aminobutanoate + NADH + H+ (gamma-aminobutyrate metabolism); Pseudomonas fluorescens [Jakoby 1962]
- 4-aminobutanal + NAD+ + H2O -> 4-aminobutanoate + NADH + H+ (involved in amino aldehyde metabolism, connects metabolism of a diamine putrescine with that of the inhibitory neurotransmitter 4-aminobutyric acid); Homo sapiens [Kurys 1993]
- 4-aminobutanal + NAD+ + H2O -> 4-aminobutanoate + NADH + H+ (involved in the arginine decarboxylase pathway); Pseudomonas putida [Yorifuji 1986]
- 4-aminobutanal + NAD+ + H2O -> 4-aminobutanoate + NADH + H+ (involved in the metabolism of biogenic amines and in the synthesis of 4-aminobutyric acid); Rattus norvegicus, Rattus norvegicus Wistar- [Testore 1999]
- 4-aminobutanal + NAD+ + H2O -> 4-aminobutanoate + NADH + H+ (ir); Bos taurus [Lee 1995]
- 4-aminobutanal + NAD+ + H2O -> 4-aminobutanoate + NADH + H+ (role in putrescine degradative pathway); Methanospirillum hungatei, Desulfovibrio vulgaris, Acetobacterium woodii, Desulfovibrio vulgaris Marburg / DSM 2119, Methanospirillum hungatei M1h, Escherichia coli [Matthies 1989, Prieto 1987, Prieto-Santos 1986]
- 4-aminobutanal + NAD+ + H2O -> 4-aminobutanoate + NADH + H+ (synthesis of the inhibitory neurotransmitter gamma-aminobutyric acid in brain); Rattus norvegicus, Rattus norvegicus Wistar-, Bos taurus [Tago 1982, Lee 1995]
- 4-aminobutyraldehyde + NAD+ + H2O -> 4-aminobutanoate + NADH + 2 H+; Daucus carota, Lycium ruthenicum, Synechocystis sp. PCC 6803 [Hou 2022, Liu 2018, BRENDA reference 763594]
- 4-guanidinobutyraldehyde + NAD+ + H2O -> 4-guanidinobutyrate + NADH + H+ (involved in the L-arginine catabolism); Pseudomonas putida, Pseudomonas putida P2 [Vanderbilt 1975]

Substrates and products:
- 1-pyrroline is used as source of substrate, delta1-pyrroline and gamma-aminobutyraldehyde exist as an equilibrium mixture in aqueous solution with the former as the predominant species; Pseudomonas fluorescens [Jakoby 1962]
- 3-acetylpyridine-NAD+ is the best electron acceptor and leads to 33% activity compared to that with NAD+, while thio-NAD+ drastically and especially affects isozyme AMADH1 activity. 3-Pyridinealdehyde-NAD+ hardly functions as a coenzyme for AMADH1. Deamino-NAD+ is a better coenzyme than NAD+ and increases the reaction rate by 52%; Pisum sativum [Tylichova 2010]
- 3-acetylpyridine-NAD+ is the best electron acceptor and leads to 33% activity compared to that with NAD+, while thio-NAD+ drastically and especially affects isozyme AMADH1 activity. 3-Pyridinealdehyde-NAD+ hardly functions as a coenzyme for AMADH1. Deamino-NAD+ is a better coenzyme than NAD+ and increases the reaction rate by 72%; Pisum sativum [Tylichova 2010]
- N-acetyl-4-aminobutyraldehyde and 3-aminopropionaldehyde are poor substrates of the enzyme; Pseudomonas putida [Shimizu 1988]
- apple AMADHs possess three highly conserved catalytic residues (N162, E260 and C294, MdAMADH numbering), which form the active site in PsAMADHs, and two conserved aspartate residues located at the entrance of the substrate channel (D110, D113), as well as Y163 and W288, which are considered essential for high-affinity binding of x-aminoaldehydes such as 3-aminobutanal. Very low activity with betaine aldehyde; Malus domestica [Zarei 2015]
- apple AMADHs possess three highly conserved catalytic residues (N162, E260 and C294, MdAMADH numbering), which form the active site in PsAMADHs, and two conserved aspartate residues located at the entrance of the substrate channel (D110, D113), as well as Y163 and W288, which are considered essential for high-affinity binding of x-aminoaldehydes such as 3-aminopropanal. Very low activity with betaine aldehyde; Malus domestica [Zarei 2015]
- design and synthesis of N-acyl derivates of 3-aminopropanal and 4-aminobutanal and confirmed as substrates of AMADH isoenzyme PsAMADH 1, molecular docking indicates the possible auxiliary role of Tyr163, Ser295 and Gln451 in binding of the substrates. Substrate specificity and molecular docking, overview. The substrate properties of N-acyl-omega-aminoaldehydes arise from their proper binding at the active site, which is facilitated by interactions with amino acid residues in the substrate channel such as Tyr163; Pisum sativum [Froemmel 2015]
- design and synthesis of N-acyl derivates of 3-aminopropanal and 4-aminobutanal and confirmed as substrates of AMADH isoenzyme PsAMADH 2, molecular docking indicates the possible auxiliary role of Tyr163, Ser295 and Gln451 in binding of the substrates. Substrate specificity and molecular docking, overview. The substrate properties of N-acyl-omega-aminoaldehydes arise from their proper binding at the active site, which is facilitated by interactions with amino acid residues in the substrate channel such as Tyr163; Pisum sativum [Froemmel 2015]
- identifying critical residues for substrate specificity and trapping a thiohemiacetal intermediate; Solanum lycopersicum [Kopecny 2013]
- identifying critical residues for substrate specificity and trapping a thiohemiacetal intermediate. No or poor activity with 3-pyridine carboxaldehyde and 4-pyridine carboxaldehyde; Zea mays [Kopecny 2013]
- identifying critical residues for substrate specificity and trapping a thiohemiacetal intermediate. No or poor activity with betaine aldehyde, 3-pyridine carboxaldehyde, and 4-pyridine carboxaldehyde; Zea mays, Solanum lycopersicum [Kopecny 2013]
- isozyme AMADH1 preferentially oxidizes C3 and C4 aminoaldehydes and has no activity with butyraldehyde, acetaldehyde, propionaldehyde, betaine aldehyde, valeraldehyde, capronaldehyde, enanthaldehyde, 2-pyridine carboxaldehyde, 3-pyridine carboxaldehyde, and 4-pyridine carboxaldehyde; Pisum sativum [Tylichova 2010]
- isozyme AMADH2 preferentially oxidizes C3 and C4 aminoaldehydes and has no activity with butyraldehyde, acetaldehyde, propionaldehyde, betaine aldehyde, valeraldehyde, capronaldehyde, enanthaldehyde, 2-pyridine carboxaldehyde, 3-pyridine carboxaldehyde, and 4-pyridine carboxaldehyde; Pisum sativum [Tylichova 2010]
- maximal activity and catalytic efficiency are obtained with NAD+ and 3-aminopropanal, followed by 4-aminobutanal, negligible activity is obtained with betaine aldehyde. The betaine-aldehyde dehydrogenase ADH10A8 acts as 4-aminobutanal dehydrogenase; Arabidopsis thaliana [Zarei 2016]
- no activity with betaine aldehyde; Lycium ruthenicum [Liu 2018]
- not: DELTA1-piperidine, glutamic semialdehyde, succinic semialdehyde, malonic semialdehyde; Pseudomonas fluorescens [Jakoby 1962, Jakoby 1959]
- the enzyme is also active with betaine aldehyde, EC 1.2.1.8; Lycium ruthenicum [Liu 2018]
- very low activity with benzaldehyde, propionaldehyde; Rattus norvegicus, Rattus norvegicus Wistar- [Tago 1982]
- very low activity with: succinate semialdehyde; Rattus norvegicus, Rattus norvegicus Wistar-, Pseudomonas sp. [Tago 1982, Callewaert 1974]
- 2,2-dimethyl-3-propionylaminopropanal + NAD+ + H2O -> 2,2-dimethyl-3-propionylaminopropanoate + NADH + 2 H+; Pisum sativum [Froemmel 2015]
- 2,2-dimethyl-4-aminobutanal + NAD+ + H2O -> 2,2-dimethyl-4-aminobutanoate + NADH + 2 H+; Pisum sativum [Froemmel 2015]
- 2,2-dimethyl-4-propionylaminobutanal + NAD+ + H2O -> 2,2-dimethyl-4-propionylaminobutanoate + NADH + 2 H+; Pisum sativum [Froemmel 2015]
- 2-methyl-3-butyrylaminopropanal + NAD+ + H2O -> 2-methyl-3-butyrylaminopropanoate + NADH + 2 H+; Pisum sativum [Froemmel 2015]
- 2-methyl-3-propionylaminopropanal + NAD+ + H2O -> 2-methyl-3-propionylaminopropanoate + NADH + 2 H+; Pisum sativum [Froemmel 2015]
- 2-methyl-4-aminobutanal + NAD+ + H2O -> 2-methyl-4-aminobutanoate + NADH + 2 H+; Pisum sativum [Froemmel 2015]
- 2-methyl-4-propionylaminobutanal + NAD+ + H2O -> 2-methyl-4-propionylaminobutanoate + NADH + 2 H+; Pisum sativum [Froemmel 2015]
- 3-acetaminopropanal + NAD+ + H2O -> 3-acetaminopropanoate + NADH + 2 H+; Pisum sativum [Froemmel 2015]
- 3-adipylaminopropanal + NAD+ + H2O -> 3-adipylaminopropanoate + NADH + 2 H+; Pisum sativum [Froemmel 2015]
- 3-aminopropanal + NAD+ + H2O -> 3-aminopropanoate + NADH + H+; Pseudomonas putida [Yorifuji 1986]
- 3-aminopropanal + NAD+ + H2O -> 3-aminopropanoate + NADH + H+ (17% the rate of 4-aminobutyraldehyde reduction); Rattus norvegicus, Rattus norvegicus Wistar- [Tago 1982]
- 3-aminopropanal + NAD+ + H2O -> 3-aminopropanoate + NADH + H+ (best substrate); Malus domestica, Zea mays, Solanum lycopersicum [Zarei 2015, Kopecny 2013]
- 3-aminopropanal + NAD+ + H2O -> 3-aminopropanoate + NADH + H+ (high activity); Solanum lycopersicum [Kopecny 2013]
- 3-aminopropionaldehyde + NAD+ + H2O -> 3-aminopropanoate + NADH; Arthrobacter sp., Avena sativa [Tanaka Dagger 2002, Livingstone 2002]
- 3-aminopropionaldehyde + NAD+ + H2O -> 3-aminopropanoate + NADH + H+ (100% activity); Pisum sativum [Tylichova 2010]
- 3-aminopropionaldehyde + NAD+ + H2O best substrate; products: 3-aminopropionate + NADH + 2 H+; Glycine max [Yin 2013]
- 3-aminopropionaldehyde + NADP+ + H2O -> 3-aminopropanoate + NADPH; Arthrobacter sp. [Tanaka Dagger 2002]
- 3-butyrylaminopropanal + NAD+ + H2O -> 3-butyrylaminpropanoate + NADH + 2 H+; Pisum sativum [Froemmel 2015]
- 3-cyanopropionaldehyde + NAD+ + H2O -> 3-cyanopropanoate + NADH + H+ (108% activity compared to 3-aminopropionaldehyde); Pisum sativum [Tylichova 2010]
- 3-cyanopropionaldehyde + NAD+ + H2O -> 3-cyanopropanoate + NADH + H+ (99% activity compared to 3-aminopropionaldehyde); Pisum sativum [Tylichova 2010]
- 3-guanidinopropionaldehyde + NAD+ + H2O -> 3-guanidinopropanoate + NADH + H+ (12% activity compared to 3-aminopropionaldehyde); Pisum sativum [Tylichova 2010]
- 3-guanidinopropionaldehyde + NAD+ + H2O -> 3-guanidinopropanoate + NADH + H+ (17% activity compared to 3-aminopropionaldehyde); Pisum sativum [Tylichova 2010]
- 3-methyl-3-butyrylaminopropanal + NAD+ + H2O -> 3-methyl-3-butyrylaminopropanoate + NADH + 2 H+; Pisum sativum [Froemmel 2015]
- 3-methyl-4-aminobutanal + NAD+ + H2O -> 3-methyl-4-aminobutanoate + NADH + 2 H+; Pisum sativum [Froemmel 2015]
- 3-propionylaminopropanal + NAD+ + H2O -> 3-propionylaminopropanoate + NADH + 2 H+; Pisum sativum [Froemmel 2015]
- 3-pyridine carboxaldehyde + NAD+ + H2O -> 3-pyridine carboxylic acid + NADH + 2 H+; Solanum lycopersicum [Kopecny 2013]
- 3-valerylaminopropanal + NAD+ + H2O -> 3-valerylaminopropanoate + NADH + 2 H+; Pisum sativum [Froemmel 2015]
- 4-acetaminobutanal + NAD+ + H2O -> 4-acetaminobutanoate + NADH + 2 H+; Pisum sativum [Froemmel 2015]
- 4-amino-2-hydroxybutyraldehyde + NAD+ + H2O -> 4-amino-2-hydroxybutanoate + NADH + H+ (13% activity compared to 3-aminopropionaldehyde); Pisum sativum [Tylichova 2010]
- 4-amino-2-hydroxybutyraldehyde + NAD+ + H2O -> 4-amino-2-hydroxybutanoate + NADH + H+ (20% activity compared to 3-aminopropionaldehyde); Pisum sativum [Tylichova 2010]
- 4-aminobutanal + NAD+ + H2O -> 4-aminobutanoate + NADH + H+; Pseudomonas aeruginosa, Klebsiella aerogenes, Methanospirillum hungatei, Desulfovibrio vulgaris, Acetobacterium woodii, Desulfovibrio vulgaris Marburg / DSM 2119, Methanospirillum hungatei M1h, Pseudomonas fluorescens, Escherichia coli, Rattus norvegicus, Rattus norvegicus Wistar-, Pseudomonas sp., [Candida] boidinii, Pseudomonas putida, Homo sapiens [Jann 1988, Friedrich 1979, Matthies 1989, Jakoby 1962, Prieto 1987, Tago 1982, Callewaert 1974, Jakoby 1959, Gillyon 1987, Yorifuji 1986, Prieto-Santos 1986, Arnold 1976, Shaibe 1985, Shimizu 1988, Kurys 1993, Testore 1995, Testore 1999]
- 4-aminobutanal + NAD+ + H2O -> 4-aminobutanoate + NADH + H+ (specific for); Escherichia coli [Jakoby 1962]
- 4-aminobutanal + NAD+ + H2O => 4-aminobutanoate + NADH + H+; Bos taurus [Lee 1995]
- 4-aminobutanal + NAD+ + H2O => 4-aminobutanoate + NADH + H+ (specific for); Escherichia coli, Glycine max [Jakoby 1962, Kang 1994]
- 4-aminobutyraldehyde + NAD+ + H2O -> 4-aminobutanoate + NADH; Arthrobacter sp., Escherichia coli, Escherichia coli K12 MG1655 [Tanaka Dagger 2002, Samsonova 2005]
- 4-aminobutyraldehyde + NAD+ + H2O -> 4-aminobutanoate + NADH (51% of activity with 3-aminopropionaldehyde); Avena sativa [Livingstone 2002]
- 4-aminobutyraldehyde + NAD+ + H2O -> 4-aminobutanoate + NADH + H+ (36% activity compared to 3-aminopropionaldehyde); Pisum sativum [Tylichova 2010]
- 4-aminobutyraldehyde + NAD+ + H2O -> 4-aminobutanoate + NADH + H+ (82% activity compared to 3-aminopropionaldehyde); Pisum sativum [Tylichova 2010]
- 4-aminobutyraldehyde + NAD+ + H2O -> 4-aminobutyrate + NADH + 2 H+; Glycine max [Yin 2013]
- 4-aminobutyraldehyde + NADP+ + H2O -> 4-aminobutanoate + NADPH; Arthrobacter sp., Escherichia coli, Escherichia coli K12 MG1655 [Tanaka Dagger 2002, Samsonova 2005]
- 4-butyrylaminobutanal + NAD+ + H2O -> 4-butyrylaminobutanoate + NADH + 2 H+; Pisum sativum [Froemmel 2015]
- 4-guanidino-2-hydroxybutyraldehyde + NAD+ + H2O -> 4-guanidino-2-hydroxybutanoate + NADH + H+ (22% activity compared to 3-aminopropionaldehyde); Pisum sativum [Tylichova 2010]
- 4-guanidino-2-hydroxybutyraldehyde + NAD+ + H2O -> 4-guanidino-2-hydroxybutanoate + NADH + H+ (25% activity compared to 3-aminopropionaldehyde); Pisum sativum [Tylichova 2010]
- 4-guanidinobutyraldehyde + NAD+ + H2O -> 4-guanidinobutanoate + NADH; Arthrobacter sp. [Tanaka Dagger 2002]
- 4-guanidinobutyraldehyde + NAD+ + H2O -> 4-guanidinobutanoate + NADH (52% of activity with 3-aminopropionaldehyde); Avena sativa [Livingstone 2002]
- 4-guanidinobutyraldehyde + NAD+ + H2O -> 4-guanidinobutanoate + NADH + 2 H+; Solanum lycopersicum, Zea mays [Kopecny 2013]
- 4-guanidinobutyraldehyde + NAD+ + H2O -> 4-guanidinobutanoate + NADH + H+ (29% activity compared to 3-aminopropionaldehyde); Pisum sativum [Tylichova 2010]
- 4-guanidinobutyraldehyde + NAD+ + H2O -> 4-guanidinobutanoate + NADH + H+ (30% activity compared to 3-aminopropionaldehyde); Pisum sativum [Tylichova 2010]
- 4-guanidinobutyraldehyde + NAD+ + H2O -> 4-guanidinobutyrate + NADH + H+; Pseudomonas aeruginosa, Pseudomonas putida, Pseudomonas putida P2 [Jann 1988, Yorifuji 1986, Vanderbilt 1975]
- 4-guanidinobutyraldehyde + NADP+ + H2O -> 4-guanidinobutanoate + NADPH; Arthrobacter sp. [Tanaka Dagger 2002]
- 4-propionylaminobutanal + NAD+ + H2O -> 4-propionylaminobutanoate + NADH + 2 H+; Pisum sativum [Froemmel 2015]
- 4-pyridine carboxaldehyde + NAD+ + H2O -> 4-pyridine carboxylic acid + NADH + 2 H+; Solanum lycopersicum [Kopecny 2013]
- 4-ureidobutyraldehyde + NAD+ -> 4-ureidobutyrate + NADH + H+; Pseudomonas putida [Yorifuji 1986]
- 4-valerylaminobutanal + NAD+ + H2O -> 4-valerylaminobutanoate + NADH + 2 H+; Pisum sativum [Froemmel 2015]
- 5-aminovaleraldehyde + NAD+ + H2O -> 5-aminovalerate + NADH + H+; Pseudomonas putida [Yorifuji 1986, Shimizu 1988]
- acetaldehyde + NAD+ + H2O -> acetate + NADH + H+; Rattus norvegicus, Rattus norvegicus Wistar- [Testore 1995, Testore 1999]
- aminoacetaldehyde + NAD+ + H2O -> aminoacetate + NADH (12% of activity with 3-aminopropionaldehyde); Avena sativa [Livingstone 2002]
- benzaldehyde + NAD+ + H2O -> benzoate + NADH + H+; Rattus norvegicus [Testore 1995]
- betaine aldehyde + NAD+ + H2O -> betaine + NADH + 2 H+; Solanum lycopersicum, Zea mays [Kopecny 2013]
- betaine aldehyde + NAD+ + H2O -> betaine + NADH + H+; Rattus norvegicus, Rattus norvegicus Wistar- [Testore 1999]
- butyraldehyde + NAD+ + H2O -> butyrate + NADH + H+; Pseudomonas putida, Rattus norvegicus, Rattus norvegicus Wistar-, Escherichia coli, Escherichia coli K12 MG1655 [Yorifuji 1986, Testore 1995, Samsonova 2005]
- capronaldehyde + NAD+ + H2O -> capronate + NADH + H+; Rattus norvegicus, Rattus norvegicus Wistar- [Testore 1995]
- DELTA1-pyrroline + NAD+ + H2O <=> 4-aminobutanoate + NADH + H+; Escherichia coli [Prieto 1987, Prieto-Santos 1986]
- isobutyraldehyde + NAD+ + H2O -> isobutyrate + NADH + H+; Rattus norvegicus [Testore 1995]
- N,N,N-trimethyl-3-aminopropionaldehyde + NAD+ + H2O -> gamma-butyrobetaine + NADH + H+ (35% activity compared to 3-aminopropionaldehyde); Pisum sativum [Tylichova 2010]
- N,N,N-trimethyl-3-aminopropionaldehyde + NAD+ + H2O -> gamma-butyrobetaine + NADH + H+ (54% activity compared to 3-aminopropionaldehyde); Pisum sativum [Tylichova 2010]
- N,N,N-trimethyl-4-aminobutyraldehyde + NAD+ + H2O -> N,N,N-trimethyl-4-aminobutanoate + NADH + 2 H+; Zea mays, Solanum lycopersicum [Kopecny 2013]
- N,N,N-trimethyl-4-aminobutyraldehyde + NAD+ + H2O -> N,N,N-trimethyl-4-aminobutanoate + NADH + 2 H+ (best substrate); Solanum lycopersicum, Zea mays [Kopecny 2013]
- N,N,N-trimethyl-4-aminobutyraldehyde + NAD+ + H2O -> N,N,N-trimethyl-4-aminobutanoate + NADH + H+ (45% activity compared to 3-aminopropionaldehyde); Pisum sativum [Tylichova 2010]
- N,N,N-trimethyl-4-aminobutyraldehyde + NAD+ + H2O -> N,N,N-trimethyl-4-aminobutanoate + NADH + H+ (48% activity compared to 3-aminopropionaldehyde); Pisum sativum [Tylichova 2010]
- N,N-dimethyl-4-aminobutyraldehyde + NAD+ + H2O -> N,N-dimethyl-4-aminobutanoate + NADH + H+ (57% activity compared to 3-aminopropionaldehyde); Pisum sativum [Tylichova 2010]
- N,N-dimethyl-4-aminobutyraldehyde + NAD+ + H2O -> N,N-dimethyl-4-aminobutanoate + NADH + H+ (80% activity compared to 3-aminopropionaldehyde); Pisum sativum [Tylichova 2010]
- N-(3-aminopropyl)-4-aminobutyraldehyde + NAD+ + H2O -> N-(3-aminopropyl)-4-aminobutanoate + NADH (11% of activity with 3-aminopropionaldehyde); Avena sativa [Livingstone 2002]
- N-acetyl-3-aminopropionaldehyde + NAD+ + H2O -> N-acetyl-3-aminopropionate + NADH + H+; Pseudomonas putida [Shimizu 1988]
- no activity with betaine aldehyde, propionaldehyde, and acetaldehyde; products: (not stated); Glycine max [Yin 2013]
- propionaldehyde + NAD+ + H2O -> propionate + NADH + H+; Pseudomonas putida, Rattus norvegicus, Rattus norvegicus Wistar- [Yorifuji 1986, Testore 1995]
- putrescine + NAD+ + H2O <=> ?; Escherichia coli [Prieto-Santos 1986]
- succinate semialdehyde + NAD+ -> succinate + NADH + H+; Rattus norvegicus, Rattus norvegicus Wistar- [Testore 1999]
- succinate semialdehyde + NAD+ -> succinate + NADH + H+ (24% the rate of 4-aminobutyraldehyde reduction); Rattus norvegicus [Tago 1982]
- valeraldehyde + NAD+ + H2O -> valerate + NADH + H+; Pseudomonas putida, Rattus norvegicus, Rattus norvegicus Wistar- [Yorifuji 1986, Testore 1995]

Cofactors:
- not NADP+; Pseudomonas fluorescens, Pseudomonas putida [Jakoby 1962, Vanderbilt 1975]
- NAD+; Pseudomonas aeruginosa, Klebsiella aerogenes, Methanospirillum hungatei, Desulfovibrio vulgaris, Acetobacterium woodii, Escherichia coli, Pseudomonas fluorescens, Rattus norvegicus, Pseudomonas sp., Pseudomonas putida, Homo sapiens, Glycine max, Bos taurus, Pisum sativum, Malus domestica, Arabidopsis thaliana, Daucus carota, Lycium ruthenicum, Synechocystis sp. PCC 6803 [Jann 1988, Friedrich 1979, Matthies 1989, Jakoby 1962, Tago 1982, Callewaert 1974, Jakoby 1959, Prieto-Santos 1986, Arnold 1976, Shimizu 1988, Kurys 1993, Kang 1994, Lee 1995, Testore 1995, Testore 1999, Froemmel 2015, Jorge 2016, Yin 2013, Zarei 2015, Zarei 2016, Hou 2022, Liu 2018, BRENDA reference 763594]
- NAD+ (absolutely dependent on); Escherichia coli [Prieto 1987]
- NAD+ (binding structure and site); Solanum lycopersicum, Zea mays [Kopecny 2013]
- NAD+ (both enzymes A and B); [Candida] boidinii [Gillyon 1987]
- NAD+ (highly specific for); Pseudomonas putida [Yorifuji 1986, Vanderbilt 1975]
- NAD+ (preferred cofactor over NADP+); Pisum sativum [Tylichova 2010]
- NADP+ (NADP+ is a poor electron acceptor compared to NAD+ reducing the activity of isozyme AMDH1 by 86%); Pisum sativum [Tylichova 2010]
- NADP+ (NADP+ is a poor electron acceptor compared to NAD+ reducing the activity of isozyme AMDH2 by 85%); Pisum sativum [Tylichova 2010]
- NADP+ (both enzymes A and B); [Candida] boidinii [Gillyon 1987]
- NADP+ (rate of dehydrogenation about 4% those with NAD+); Pseudomonas putida [Yorifuji 1986]

Enzyme: EC 1.2.1.19: aminobutyraldehyde dehydrogenase.
Synonyms: 4-aminobutanal dehydrogenase, 4-aminobutyraldehyde dehydrogenase, ABAL dehydrogenase, ABALDH, ALDH10A8, ALDH10A9, AMADH, AMADH1, AMADH2, aminoaldehyde dehydrogenase, dehydrogenase, aminobutyraldehyde, gamma-aminobutyraldehyde dehydroganase, gamma-aminobutyraldehyde dehydrogenase, gamma-guanidinobutyraldehyde dehydrogenase, MdAMADH1, MdAMADH2, More, NAD+-aminoaldehyde dehydrogenase, NAD+-dependent aminoaldehyde dehydrogenase, PatD, PsAMADH 1, PsAMADH 2, SlAMADH1, SlAMADH2, YdcW, ZmAMADH1a, ZmAMADH1b, ZmAMADH2
BRENDA pathways: Entner Doudoroff pathway; acetate fermentation; aerobic toluene degradation; alanine metabolism; arginine metabolism; degradation of pentoses; glutamate and glutamine metabolism; glycine betaine biosynthesis; non-pathway related; phenylalanine metabolism; propanol degradation
KEGG pathways: Alanine, aspartate and glutamate metabolism; Aminobenzoate degradation; Arginine and proline metabolism; Biosynthesis of secondary metabolites; Butanoate metabolism; Chloroalkane and chloroalkene degradation; Glycine, serine and threonine metabolism; Glycolysis / Gluconeogenesis; Glyoxylate and dicarboxylate metabolism; Methane metabolism; Microbial metabolism in diverse environments; Nicotinate and nicotinamide metabolism; Pantothenate and CoA biosynthesis; Phenylalanine metabolism; Pyruvate metabolism; Tyrosine metabolism; beta-Alanine metabolism
MetaCyc pathways: 4-aminobutanoate degradation I; 4-aminobutanoate degradation III; 4-aminobutanoate degradation IV; 4-nitrotoluene degradation I; D-arabinose degradation II; D-phenylglycine degradation; GABA shunt I; GABA shunt II; L-arginine degradation IX (arginine:pyruvate transaminase pathway); L-arginine degradation VIII (arginine oxidase pathway); L-lysine degradation I; L-lysine degradation X; L-phenylalanine degradation II (anaerobic); L-phenylalanine degradation IV (mammalian, via side chain); N-methylpyrrolidone degradation; benzoate biosynthesis II (CoA-independent, non-beta-oxidative); benzoate biosynthesis III (CoA-dependent, non-beta-oxidative); beta-alanine biosynthesis I; beta-alanine biosynthesis IV; choline degradation I; choline degradation IV; cytosolic NADPH production (yeast); ethanol degradation II; ethanol degradation III; ethanol degradation IV; ethylene glycol degradation; formaldehyde oxidation IV (thiol-independent); glycine betaine biosynthesis I (Gram-negative bacteria); glycine betaine biosynthesis II (Gram-positive bacteria); glycine betaine biosynthesis III (plants); hypotaurine degradation; isopropylamine degradation; mandelate degradation I; methanol oxidation to carbon dioxide; methylglyoxal degradation II; methylglyoxal degradation VII; phenylethanol degradation; phenylethylamine degradation I; phenylethylamine degradation II; putrescine degradation I; putrescine degradation III; putrescine degradation IV; putrescine degradation V; pyruvate fermentation to acetate VIII; salicin biosynthesis; salicortin biosynthesis; styrene degradation; toluene degradation to benzoate
Protein:
- Pseudomonas aeruginosa, Klebsiella aerogenes, Escherichia coli, Pseudomonas sp., Homo sapiens, Glycine max, Bos taurus, Avena sativa, Arabidopsis thaliana, Synechocystis sp. PCC 6803 [Jann 1988, Friedrich 1979, Jakoby 1962, Callewaert 1974, Jakoby 1959, Arnold 1976, Kurys 1993, Kang 1994, Lee 1995, Livingstone 2002, Shelp 2012, BRENDA reference 763594]
- 2 general aldehyde oxidases: A and B, both oxidize a range of aldehyde substrates, enzyme B is probably more specifically involved in putrescine degradation; [Candida] boidinii [Gillyon 1987]
- A.T.C.C. 12633; Pseudomonas putida [Yorifuji 1986, Shimizu 1988]
- A.T.C.C. 13430; Pseudomonas fluorescens [Jakoby 1962, Jakoby 1959]
- A.T.C.C. 25571; Pseudomonas putida [Vanderbilt 1975]
- DSM 1030, strictly anaerobic; Acetobacterium woodii [Matthies 1989]
- K-12; Escherichia coli [Prieto 1987, Prieto-Santos 1986, Shaibe 1985]
- MG1655; Escherichia coli [Jorge 2016]
- Wistar-strain; Rattus norvegicus, Rattus norvegicus Wistar- [Tago 1982, Testore 1995, Testore 1999]
- cv. Chunhongerhao; Daucus carota [Hou 2022]
- putrescine grown cells; Arthrobacter sp. [Tanaka Dagger 2002]
- strictly anaerobic; Desulfovibrio vulgaris, Desulfovibrio vulgaris Marburg / DSM 2119, Methanospirillum hungatei, Methanospirillum hungatei M1h [Matthies 1989]
- A0A1P8VFW6, A0A1P8VFW8 (A0A1P8VFW6: from Turpan Desert Botanical Garden of the Chinese Academy of Sciences, China; A0A1P8VFW8: from Turpan Desert Botanical Garden of the Chinese Academy of Sciences, China); Lycium ruthenicum [Liu 2018]
- ALDH10A8 (Q9S795), ALDH10A9 (Q9STS1); Arabidopsis thaliana [Zarei 2016]
- AMADH1 (Q8VWZ1) (cv. Lantra); Pisum sativum [Petrivalsky 2007]
- AMADH1 (Q8VWZ1), AMADH2 (Q93YB2); Pisum sativum [Froemmel 2015]
- AMADH1 (Q8VWZ1), AMADH2 (Q93YB2) (AMADH1 (Q8VWZ1): isozyme AMADH1; AMADH2 (Q93YB2): isozyme AMADH2); Pisum sativum [Tylichova 2010]
- AMADH1A (C0P9J6), AMADH2 (C6KEM4), AMADH1B (G5DDC2); Zea mays [Kopecny 2013]
- AMADH2 (A0A0E3T3B5), AMADH1 (A0A0E3T552); Malus domestica [Zarei 2015]
- AMADH2 (B6ECN9); Solanum lycopersicum [Kopecny 2013]
- patD (P77674); Escherichia coli, Escherichia coli K12 MG1655 [Samsonova 2005]
- U5ILS4; Glycine max [Yin 2013]

References:
[Jann 1988] Jann, A.; Matsumoto, H.; Haas, D. The fourth arginine catabolic pathway of Pseudomonas aeruginosa [published erratum appears in J Gen Microbiol 1988 Sep;134(Pt 9):2633] (1988), J. Gen. Microbiol., 134, 1043-1053.
[Friedrich 1979] Friedrich, B.; Magasanik, B. Enzymes of agmatine degradation and the control of their synthesis in Klebsiella aerogenes (1979), J. Bacteriol., 137, 1127-1133.
[Matthies 1989] Matthies, C.; Mayer, F.; Schink, B. Fermentative degradation of putrescine by new strictly anaerobic bacteria (1989), Arch. Microbiol., 151, 498-505.
[Jakoby 1962] Jakoby, W.B. Enzymes of gamma-aminobutyrate metabolism (bacterial) (1962), Methods Enzymol., 5, 765-778.
[Prieto 1987] Prieto, M.I.; Martin, J.; Balana-Fouce, R.; Garrido-Pertierra, A. Properties of gamma-aminobutyraldehyde dehydrogenase from Escherichia coli (1987), Biochimie, 69, 1161-1168.
[Tago 1982] Tago, K.; Kurioka, S.; Matsuda, M. 4-Aminobutyraldehyde dehydrogenase activity in rat brain (1982), J. Neurochem., 39, 803-809.
[Callewaert 1974] Callewaert, D.M.; Rosemblatt, M.S.; Tchen, T.T. Purification and properties of 4-aminobutanal dehydrogenase from a Pseudomonas species (1974), J. Biol. Chem., 249, 1737-1741.
[Jakoby 1959] Jakoby, W.B.; Fredericks, J. Pyrrolidine and putrescine metabolism: gamma-aminobutyraldehyde dehydrogenase (1959), J. Biol. Chem., 234, 2145-2150.
[Gillyon 1987] Gillyon, C.; Haywood, G.W.; Large, P.J.; Nellen, B.; Robertson, A. Putrescine breakdown in the yeast candida boidinii: subcellular location of some of the enzymes involved and properties of two acetamidoaldehyde dehydrogenases (1987), J. Gen. Microbiol., 133, 2477-2485.
[Yorifuji 1986] Yorifuji, T.; Koike, K.; Sakurai, T.; Yokoyama, K. 4-Aminobutyraldehyde and 4-guanidinobutyraldehyde dehydrogenase for arginine degradation in Pseudomonas putida (1986), Agric. Biol. Chem., 50, 2009-2016.
[Prieto-Santos 1986] Prieto-Santos, M.I.; Martin-Checa, J.; Balane-Fouce, R.; Garrido-Pertierra, A. A pathway for putrescine catabolism in Escherichia coli (1986), Biochim. Biophys. Acta, 880, 242-244.
[Arnold 1976] Arnold, L.J.; You, K.; Allison, W.S.; Kaplan, N.O. Determination of the hydride transfer stereospecificity of nicotinamide adenine dinucleotide linked oxidoreductases by proton magnetic resonance (1976), Biochemistry, 15, 4844-4849.
[Vanderbilt 1975] Vanderbilt, A.S.; Gaby, N.S.; Rodwell, V.W. Intermediates and enzymes between alpha-ketoarginine and gamma-guanidinobutyrate in the L-arginine catabolic pathway of Pseudomonas putida (1975), J. Biol. Chem., 250, 5322-5329.
[Shaibe 1985] Shaibe, E.; Metzer, E.; Halpern, Y.S. Control of utilization of L-arginine, L-ornithine, agmatine, and putrescine as nitrogen sources in Escherichia coli K-12 (1985), J. Bacteriol., 163, 938-942.
[Shimizu 1988] Shimizu, E.; Tabata, Y.; Hayakawa, R.; Yorifuji, T. Specific measurement of putrescine with putrescine oxidase and aminobutyraldehyde dehydrogenase (1988), Agric. Biol. Chem., 52, 2865-2871.
[Kurys 1993] Kurys, G.; Shah, P.C.; Kikonyogo, A.; Reed, D.; Ambroziak, W.; Pietruzko, R. Human aldehyde dehydrogenase, cDNA cloning and primary structure of the enzyme that catalyzes dehydrogenation of 4-aminobutyraldehyde (1993), Eur. J. Biochem., 218, 311-320.
[Kang 1994] Kang, H.; Cho, Y.D. The kinetic mechanism and chemical modification of gamma-aminobutyraldehyde dehydrogenase from soybean (glycine max) axes (1994), Korean Biochem. J., 27, 526-533.
[Lee 1995] Lee, J.E.; Cho, Y.D. Immunocytochemical and ultrastructural study of localization of the gamma-aminobutyraldehyde dehydrogenase in the bovine brain (1995), Mol. Cells, 5, 167-170.
[Testore 1995] Testore, G.; Colombatto, S.; Silvagno, F.; Bedino, S. Purification and kinetic characterization of gamma-aminobutyraldehyde dehydrogenase from rat liver (1995), Int. J. Biochem. Cell Biol., 27, 1201-1210.
[Testore 1999] Testore, G.; Cravanzola, C.; Bedino, S. Aldehyde dehydrogenase from rat intestinal mucosa: purification and characterization of an isozyme with high affinity for gamma-aminobutyraldehyde (1999), Int. J. Biochem. Cell Biol., 31, 777-786.
[Tanaka Dagger 2002] Tanaka Dagger, K.; Nakai, R.; Sen, K.; Shimizu, E.; Karasawa, D.; Yorifuji, T. Purification and characterization of aminobutyraldehyde dehydrogenase from Arthrobacter Sp. TMP-1 (2002), J. Biochem. Mol. Biol. Biophys., 6, 171-175.
[Livingstone 2002] Livingstone, J.R.; Yoshida, I.; Tarui, Y.; Hirooka, K.; Yamamoto, Y.; Tsutui, N.; Hirasawa, E. Purification and properties of aminoaldehyde dehydrogenase from Avena sativa (2002), J. Plant Res., 115, 393-400.
[Samsonova 2005] Samsonova, N.N.; Smirnov, S.V.; Novikova, A.E.; Ptitsyn, L.R. Identification of Escherichia coli K12 YdcW protein as a gamma-aminobutyraldehyde dehydrogenase (2005), FEBS Lett., 579, 4107-4112.
[Petrivalsky 2007] Petrivalsky, M.; Brauner, F.; Luhova, L.; Gagneul, D.; Sebela, M. Aminoaldehyde dehydrogenase activity during wound healing of mechanically injured pea seedlings (2007), J. Plant Physiol., 164, 1410-1418.
[Tylichova 2010] Tylichova, M.; Kopecny, D.; Morera, S.; Briozzo, P.; Lenobel, R.; Snegaroff, J.; Sebela, M. Structural and functional characterization of plant aminoaldehyde dehydrogenase from Pisum sativum with a broad specificity for natural and synthetic aminoaldehydes (2010), J. Mol. Biol., 396, 870-882.
[Shelp 2012] Shelp, B.J.; Bozzo, G.G.; Trobacher, C.P.; Zarei, A.; Deyman, K.L.; Brikis, C.J. Hypothesis/review: contribution of putrescine to 4-aminobutyrate (GABA) production in response to abiotic stress (2012), Plant Sci., 193-194, 130-135.
[Froemmel 2015] Froemmel, J.; Sebela, M.; Demo, G.; Lenobel, R.; Pospisil, T.; Soural, M.; Kopecny, D. N-acyl-omega-aminoaldehydes are efficient substrates of plant aminoaldehyde dehydrogenases (2015), Amino Acids, 47, 175-187 .
[Jorge 2016] Jorge, J.M.; Leggewie, C.; Wendisch, V.F. A new metabolic route for the production of gamma-aminobutyric acid by Corynebacterium glutamicum from glucose (2016), Amino Acids, 48, 2519-2531 .
[Yin 2013] Yin, Y.; Yang, R.; Wu, J.; Gu, Z. Partial purification, characterization and cDNA cloning of aminoaldehyde dehydrogenase in germinated soybean (Glycine max L.) (2013), Eur. Food Res. Technol., 237, 731-738 .
[Zarei 2015] Zarei, A.; Trobacher, C.P.; Shelp, B.J. NAD+-aminoaldehyde dehydrogenase candidates for 4-aminobutyrate (GABA) and beta-alanine production during terminal oxidation of polyamines in apple fruit (2015), FEBS Lett., 589, 2695-2700 .
[Kopecny 2013] Kopecny, D.; Koncitikova, R.; Tylichova, M.; Vigouroux, A.; Moskalikova, H.; Soural, M.; Sebela, M.; Morera, S. Plant ALDH10 family identifying critical residues for substrate specificity and trapping a thiohemiacetal intermediate (2013), J. Biol. Chem., 288, 9491-9507 .
[Zarei 2016] Zarei, A.; Trobacher, C.P.; Shelp, B.J. Arabidopsis aldehyde dehydrogenase 10 family members confer salt tolerance through putrescine-derived 4-aminobutyrate (GABA) production (2016), Sci. Rep., 6, 35115 .
[Hou 2022] Hou, Y.; Ren, H.; Wang, K.; Cao, S.; Zheng, Y.; Wei, Y.; Shao, X.; Wang, H.; Xu, F. Influence of fresh-cut process on gamma-aminobutyric acid (GABA) metabolism and sensory properties in carrot (2022), J. Food Sci. Technol., 59, 552-561 .
[Liu 2018] Liu, Y.; Song, Y.; Zeng, S.; Patra, B.; Yuan, L.; Wang, Y. Isolation and characterization of a salt stress-responsive betaine aldehyde dehydrogenase in Lycium ruthenicum Murr (2018), Physiol. Plant., 163, 73-87 .
[BRENDA reference 763594] BRENDA reference 763594